# Salmonella phage homing endonuclease
KEGG ortholog K27236

Functional classification
KEGG Orthology (KO) > Not Included in Pathway or Brite > Unclassified: genetic information processing > Viral proteins
